C2b-C2b:*-*:C2b+C6a-C2b+C6a; C2b-C2b:*-*:C2b+C6a-C2b+C6a
KEGG reaction class RC00448 (atom-type changes at the reaction centre, the different atoms and the matched atoms)

[Substrate-product pairs]
- Fumarate / Maleic acid

[Reactions]
- Maleic acid <=> Fumarate (R01087)

[Pathways]
- Butanoate metabolism (rn00650)
- Nicotinate and nicotinamide metabolism (rn00760)
- Metabolic pathways (rn01100)
- Microbial metabolism in diverse environments (rn01120)

[Orthologs]
- maleate isomerase [EC:5.2.1.1] (K01799)
